MNXR196506: geranoyl-CoA carboxylase

Reaction: hydrogencarbonate + geranoyl-CoA + ATP = 3-(4-methylpent-3-en-1-yl)-pent-2-enedioyl-CoA + H(+) + ADP + phosphate
Mass and charge balanced.
Compounds:
- hydrogencarbonate (MNXM1094693; chebi:17544), CHO3, charge -1, SMILES [H]OC(=O)[O-]
- geranoyl-CoA (MNXM1371415; chebi:57377), C31H46N7O17P3S, charge -4, SMILES CC(C)=CCC/C(C)=C/C(=O)SCCNC(=O)CCNC(=O)[C@H](O)C(C)(C)COP(=O)([O-])OP(=O)([O-])OC[C@H]1O[C@@H](N2C=NC3=C2N=CN=C3N)[C@H](O)[C@@H]1OP(=O)([O-])[O-]
- ATP (MNXM3; chebi:30616), C10H12N5O13P3, charge -4, SMILES NC1=NC=NC2=C1N=CN2[C@@H]1O[C@H](COP(=O)([O-])OP(=O)([O-])OP(=O)([O-])[O-])[C@@H](O)[C@H]1O
- 3-(4-methylpent-3-en-1-yl)-pent-2-enedioyl-CoA (MNXM1371392; metacycM:CPD-76), C32H45N7O19P3S, charge -5, SMILES CC(C)=CCC/C(=C/C(=O)SCCNC(=O)CCNC(=O)[C@H](O)C(C)(C)COP(=O)([O-])OP(=O)([O-])OC[C@H]1O[C@@H](N2C=NC3=C2N=CN=C3N)[C@H](O)[C@@H]1OP(=O)([O-])[O-])CC(=O)[O-]
- H(+) (MNXM1; mnx:PROTON), H, charge 1, SMILES [H+]
- ADP (MNXM40333; chebi:456216), C10H12N5O10P2, charge -3, SMILES NC1=NC=NC2=C1N=CN2[C@@H]1O[C@H](COP(=O)([O-])OP(=O)([O-])[O-])[C@@H](O)[C@H]1O
- phosphate (MNXM9; chebi:43474), HO4P, charge -2, SMILES [H]OP(=O)([O-])[O-]
EC numbers: 6.4.1.5 (geranoyl-CoA carboxylase)

The same reaction in each source database:
- MetaCyc GERANOYL-COA-CARBOXYLASE-RXN: cis-geranyl-CoA + hydrogen carbonate + ATP => 3-(4-methylpent-3-en-1-yl)-pent-2-enedioyl-CoA + phosphate + ADP + H+
